Other reactions (part 7 of 36)

ModelSEED model template for human. Each reaction is followed by the functional roles that bring it into a model.

UDP-2-acetamido-2,6-dideoxy-alpha-D-xylo-4-hexulose => UDP-2-acetamido-4-dehydro-2,6-dideoxyglucose (rxn23519; gapfilling)
UDP-glucose + (N-acetylgalactosaminyl)5-N,N'-diacetylbacillosaminyl-diphospho-di-trans,octa-cis-undecaprenol <=> UDP + H+ + (N-acetylgalactosaminyl)2-(glucosaminyl)N-acetylgalactosaminyl-(N-acetylgalactosaminyl)2- N,N'-diacetylbacillosaminyl-diphospho-di-trans,octa-cis-undecaprenol (rxn23527; gapfilling)
NADP + (3R)-3-hydroxy-stearoyl-CoA <=> NADPH + H+ + 3-Oxostearoyl-CoA (rxn23530; gapfilling)
NADP + (3R)-3-hydroxy-behenoyl-CoA <=> NADPH + H+ + 3-oxo-behenoyl-CoA (rxn23531; gapfilling)
NADP + (3R)-3-hydroxy-arachidoyl-CoA <=> NADPH + H+ + 3-oxo-arachidoyl-CoA (rxn23534; gapfilling)
NADP + (3R)-3-hydroxy-lignoceroyl-CoA <=> NADPH + H+ + 3-oxo-lignoceroyl-CoA (rxn23535; gapfilling)
NADP + (3R)-3-hydroxy-cerotoyl-CoA <=> NADPH + H+ + 3-oxo-cerotoyl-CoA (rxn23536; gapfilling)
H2O + Octadecanal => Formate + H+ + Heptadecane (rxn23545; gapfilling)
NADPH + H+ + Presqualene diphosphate => NADP + PPi + C30 botryococcene (rxn23549; gapfilling)
(3R)-3-hydroxy-arachidoyl-CoA <=> H2O + (2E)-arachidoenoyl-CoA (rxn23565; gapfilling)
2 trans,trans,cis-Geranylgeranyl diphosphate => 2 PPi + 15-cis-Phytoene (rxn23581; gapfilling)
S-Adenosyl-L-methionine + 18S-rRNA-pseudouridine-1191 <=> S-Adenosyl-homocysteine + H+ + 18S-rRNA-N1-methylpseudouridine-1191 (rxn23586; gapfilling)
H2O + O2 + N-Alkylglycine <=> H2O2 + Glyoxalate + Alkylamines (rxn23600; gapfilling)
NADPH + O2 + H+ + protoviolaceinate => H2O + NADP + violaceinate (rxn23603; gapfilling)
O2 + H+ + protoviolaceinate => H2O + CO2 + proviolacein (rxn23608; gapfilling)
NADP + 3R-all-trans-3-hydroxyretinol-RBPs <=> NADPH + H+ + 3R-All-trans-3-hydroxyretinal-RBPs (rxn23616; gapfilling)
3R-all-trans-3-hydroxyretinol-RBPs <=> 3S-all-trans-3-hydroxyretinol-RBPs (rxn23623; gapfilling)
NADP + All-trans-3-hydroxyretinol-RBPs <=> NADPH + H+ + All-trans-3-hydroxyretinal-RBPs (rxn23624; gapfilling)
All-trans-3-hydroxyretinol-RBPs <=> 11-cis-3-hydroxyretinol-RBPs (rxn23625; gapfilling)
O2 + 5-Nitrosalicylate <=> Nitrite + 2-oxo-3-(5-oxofuran-2-ylidene)propanoate (rxn23627; gapfilling)
NADP + CPD-14358 <=> NADPH + H+ + CPD-14357 (rxn23636; gapfilling)
CPD-14358 <=> H+ + (4S)-2-acetyl-3,4,8,10,11,12-hexahydroxy-1,4-dihydrotetracen-1-one + Polyketide-ACP-Proteins (rxn23637; gapfilling)
3-(4-hydroxyphenyl)-3-hydroxy-propanoyl-CoA <=> Acetyl-CoA + p-Hydroxybenzaldehyde (rxn23641; gapfilling)
2 S-Adenosyl-L-methionine + Glycine => 2 S-Adenosyl-homocysteine + 2 H+ + Dimethylglycine (rxn23648; gapfilling)
3 S-Adenosyl-L-methionine + Glycine <=> 3 S-Adenosyl-homocysteine + 3 H+ + BET (rxn23650; gapfilling)
H+ + Ethanol + Oleate <=> H2O + Ethyl_oleate (rxn23664; gapfilling)
1-(9Z-octadecenoyl)-2-hexadecanoyl-3-O-beta-D-galactosyl-sn-glycerol <=> 2 H+ + 1-(9Z-octadecenoyl)-2-(7Z-hexadecenoyl)-3-O-beta-D-galactosyl-sn-glycerol, (rxn23728; gapfilling)
H2O => alpha-Maltose (rxn23745; gapfilling)
H2O + 6G,6-kestotetraose <=> D-Fructose + 6G-kestotriose (rxn23751; gapfilling)
2 H2O + GDP-L-galactose => Phosphate + 2 H+ + GMP + beta-L-galactose (rxn23753; gapfilling)
H2O <=> 1-4-alpha-D-galacturonosyl (rxn23770; gapfilling)
Glucoiberverin <=> Glucoiberin (rxn23784; gapfilling)
H2O + 3,6-lactone of 3-hydroxyadinyl-CoA => H+ + (3S)-3-Hydroxyadipyl-CoA (rxn23790; gapfilling)
H2O + NAD + 1-Hydro-1,1a-dihydroxy-9-fluorenone <=> NADH + 2 H+ + 2,3-Dihydroxy-2'-carboxybiphenyl (rxn23793; gapfilling)
S-(Hydroxymethyl)glutathione + NAD-P-OR-NOP <=> H+ + S-Formylglutathione + NADH-P-OR-NOP (rxn23825; gapfilling)
DMI => H2O + (-)-Medicarpin (rxn23870; gapfilling)
H2O + 6-aminohexanoate oligomer <=> N-(6-Aminohexanoyl)-6-aminohexanoate (rxn23884; gapfilling)
O2 + 4 H+ + Isethionate + Acceptor <=> 2 H2O + Sulfoacetaldehyde + Donor-H2 (rxn23912; gapfilling)
UDP-glucose + N-Benzyladenine <=> UDP + H+ + benzyladenine-7-N-glucoside (rxn23991; gapfilling)
UDP-glucose + N-Benzyladenine <=> UDP + H+ + benzyladenine-9-N-glucoside (rxn23993; gapfilling)
UDP-glucose + Kinetin <=> UDP + H+ + kinetin-7-N-glucoside (rxn23995; gapfilling)
UDP-glucose + Kinetin <=> UDP + H+ + kinetin-9-N-glucoside (rxn23997; gapfilling)
NADPH + O2 + H+ + 5-Epiaristolochene => H2O + NADP + 1beta-hydroxy-5-epiaristolochene (rxn24012; gapfilling)
NADPH + O2 + H+ + 5-Epiaristolochene => H2O + NADP + 1-deoxy-capsidiol (rxn24013; gapfilling)
NADPH + (Z)-2-methylpropanal-oxime => H2O + NADP + H+ + Isobutyronitrile (rxn24044; gapfilling)
O2 + 2 H+ + Tryptophol => H2O + indole-3-glycol (rxn24074; gapfilling)
Tryptophol + NAD-P-OR-NOP <=> H+ + Indoleacetaldehyde + NADH-P-OR-NOP (rxn24107; gapfilling)
O2 + H+ + DL-CARNITINE + NADH-P-OR-NOP <=> H2O + (CH3)3N + D,L-malic semialdehyde + NAD-P-OR-NOP (rxn24122; gapfilling)
2-amino-4-carboxypyrimidine => 2-hydroxy-4-carboxypyrimidine (rxn24125; gapfilling)
NADH + O2 + H+ + Dibenzothiophene <=> H2O + NAD + DBTO (rxn24135; gapfilling)
H2O + R-2-Haloacids <=> Halides + R-2-Hydroxyacids (rxn24143; gapfilling)
H2O + CPD-5727 <=> FORMYL-THF-GLU-N (rxn24147; gapfilling)
H2O + Acceptor + 3-methyl-1-benzazine <=> 3-Methyl-quinolin-2-ol + Donor-H2 (rxn24154; gapfilling)
H2O + O2 + Spermine => H2O2 + 1,3-Propanediamine + 1-(3-aminopropyl)-4-aminobutanal (rxn24156; gapfilling)
S-Adenosyl-homocysteine + H+ + Trimethylalanine => S-Adenosyl-L-methionine + N,N-dimethyl-beta-alanine (rxn24164; gapfilling)
S-Adenosyl-L-methionine + Benzoate <=> S-Adenosyl-homocysteine + methylbenzoate (rxn24198; gapfilling)
2 NADPH + 5-Dehydroepisterol => 2 NADP + 24-Methylenecholesterol (rxn24240; gapfilling)
Campest-4-en-3beta-ol => 2 H+ + Campest-4-en-3-one (rxn24245; gapfilling)
O2 + Cathasterone + Donor-H2 <=> H2O + Teasterone + Acceptor (rxn24250; gapfilling)
H2O + 1D-myo-inositol (1,2,3,5,6) pentakisphosphate <=> Phosphate + 1D-myo-inositol (1,2,5,6) tetrakisphosphate (rxn24266; gapfilling)
H2O + 1D-myo-inositol (1,2,3,5,6) pentakisphosphate <=> Phosphate + 1D-myo-inositol (1,2,3,6) tetrakisphosphate (rxn24271; gapfilling)
H2O + 2 H+ + Creatinine <=> Acetate + Methylguanidine (rxn24276; gapfilling)
H2O + Inositol 1,2,3,5,6-pentakisphosphate <=> Phosphate + 1D-myo-inositol (1,2,3,4) tetrakisphosphate (rxn24279; gapfilling)
O-Acetyl-L-serine + 3,4-Dihydroxypyridine => Acetate + H+ + L-Mimosine (rxn24297; gapfilling)
H2O + D-Arginine + Acceptor <=> NH3 + 2-Oxo-5-guanidinopentanoate + Donor-H2 (rxn24307; gapfilling)
H2O + Formylisoglutamine <=> Formate + L-isoglutamine (rxn24322; gapfilling)
H2O + 7-Methylxanthosine <=> H+ + 7-Methylxanthine + RIBOSE (rxn24323; gapfilling)
S-Adenosyl-L-methionine + Pinosylvin <=> S-Adenosyl-homocysteine + H+ + 5-Methoxy-3-stilbenol (rxn24329; gapfilling)
NADPH + H+ + GG-chl a => NADP + dihydroGG-chl a (rxn24358; gapfilling)
POLY-GLUCOSYLATED-GLYCOGENINS <=> Glycogens (rxn24365; gapfilling)
NAD + 2-methyl-n-butanol <=> NADH + H+ + 2-Methylbutanal (rxn24383; gapfilling)
Malonyl-CoA + Very-long-Chain-234-Saturated-acyl-CoAs <=> CoA + CO2 + Very-Long-Chain-oxoacyl-CoAs (rxn24385; gapfilling)
NADP + Very-Long-Chain-3-Hydroxyacyl-CoAs <=> NADPH + H+ + Very-Long-Chain-oxoacyl-CoAs (rxn24388; gapfilling)
(3R)-3-hydroxy-stearoyl-CoA <=> H2O + (2E)-Octadecenoyl-CoA (rxn24391; gapfilling)
H2O + NADPH <=> NADH + Phosphate (rxn24404; gapfilling)
NAD + 3-hydroxypropyl methyl sulfide <=> NADH + H+ + MTAL (rxn24405; gapfilling)
1-4-alpha-D-Glucan <=> Starch (rxn24407; gapfilling)
NADP + Very-long-Chain-234-Saturated-acyl-CoAs <=> NADPH + H+ + Very-Long-Chain-Trans-23-Dehydroacyl-CoA (rxn24409; gapfilling)
NAD + Oxo-glutarate-dehydrogenase-DH-lipoyl <=> NADH + H+ + Oxo-glutarate-dehydrogenase-lipoyl (rxn24411; gapfilling)
H2O + Citraconate <=> beta-erythro-methylmalate (rxn24418; gapfilling)
S-Adenosyl-L-methionine + Desmethylxanthohumol <=> S-Adenosyl-homocysteine + H+ + Xanthohumol (rxn24462; gapfilling)
NADPH + 2-trans-4-cis-dienoyl-CoAs <=> NADP + H+ + Trans-3-enoyl-CoAs (rxn24470; gapfilling)
NADPH + O2 + H+ + cholestanol => H2O + NADP + (22alpha)-hydroxy-cholestanol (rxn24495; gapfilling)
O2 + 5,6-epoxy-3-hydroxy-12'-apo-beta-caroten-12'-al => 4,9-dimethyldodeca-2,4,6,8,10-pentaene-1,12-dial + 5,6-epoxy-3-hydroxy-9-apo-beta-caroten-9-one (rxn24501; gapfilling)
O2 + 3,5-dihydroxy-6,7-didehydro-12'-apo-beta-caroten-12'-al => (3S,5R,6R)-3,5-dihydroxy-6,7-didehydro-5,6-dihydro-9-apo-beta-caroten-9-one + 4,9-dimethyldodeca-2,4,6,8,10-pentaene-1,12-dial (rxn24504; gapfilling)
O2 + all-trans-8'-Apo-beta-carotenal => beta-Ionone + (2E,4E,6E,8E,10E,12E)-2,6,11-trimethyltetradeca-2,4,6,8,10,12-hexaenedial (rxn24505; gapfilling)
NAD + TETRA-H-BIOPTERIN <=> NADH + H+ + BIOPTERIN (rxn24516; gapfilling)
H2O + 2-hydroxyacyl-glutathiones <=> GSH + 2-Hydroxy-carboxylates (rxn24519; gapfilling)
C2-Proteins <=> C2a-Proteins + C2b-Proteins (rxn24524; gapfilling)
Acceptor + Pyranoses <=> 2-Dehydropyranoses + Donor-H2 (rxn24532; gapfilling)
Acceptor + Pyranosides <=> 3-Dehydropyranosides + Donor-H2 (rxn24533; gapfilling)
Acceptor + Pyranoses <=> 23-Didehydropyranoses + Donor-H2 (rxn24534; gapfilling)
Acceptor + Pyranoses <=> 3-Dehydropyranoses + Donor-H2 (rxn24535; gapfilling)
Acceptor + Pyranosides <=> 34-Didehydropyranosides + Donor-H2 (rxn24536; gapfilling)
Shikimate + NAD-P-OR-NOP <=> H+ + 3-Dehydroshikimate + NADH-P-OR-NOP (rxn24538; gapfilling)
2 cis-4-Hydroxy-D-proline + Acceptor <=> 4 H+ + 2 1-Pyrroline-4-hydroxy-2-carboxylate + Donor-H2 (rxn24555; gapfilling)
O2 + epsilon-Carotene + Donor-H2 <=> H2O + Acceptor + epsilon,epsilon-carotene-3-diol (rxn24575; gapfilling)
2 NH3 + Ni2+ + Precorrin 2 <=> 2 H2O + 3 H+ + pyrrocorphinate (rxn24587; gapfilling)
H2O => Resivit (rxn24616; gapfilling)
3 H+ + hexane-6-ol-1,3,4,6-tetracarboxylate <=> H2O + HTCA (rxn24626; gapfilling)
H2O + Glucosinolates <=> H+ + alpha-D-Glucose + THIOHYDROXIMATE-O-SULFATES (rxn24643; gapfilling)
No-Alkenyl-Thiohydroximate-O-Sulfates <=> Sulfate + Nitriles (rxn24645; gapfilling)
Alkenyl-Thiohydroximate-O-Sulfates <=> Sulfate + EPITHIONITRILES (rxn24646; gapfilling)
Acceptor + (-)-dihydroxyphaseic acid <=> Phaseic acid + Donor-H2 (rxn24654; gapfilling)
O2 + Torulene + Donor-H2 <=> H2O + 2 H+ + Acceptor + 4-ketotorulene (rxn24699; gapfilling)
NADPH + H+ + Rattex <=> NADP + Dihydrocoumarin (rxn24720; gapfilling)
Donor-H2 <=> H2S + Acceptor (rxn24736; gapfilling)
1-(9Z-octadecenoyl)-2-hexadecanoyl-3-O-beta-D-galactosyl-sn-glycerol <=> 2 H+ + 1-(9Z,12Z-octadecadienoyl)-2-hexadecanoyl-3-O-beta-D-galactosyl-sn-glycerol (rxn24761; gapfilling)
O2 + 2 (2Z)-3-(3,4-dihydroxyphenyl)prop-2-enoic acid => 2 H2O + 2 3-(2-propenoic acid)-o-benzoquinone (rxn24821; gapfilling)
3-(2-propenoic acid)-4,6-hydroxy cyclohexa-2,5-dienone => H2O + 3-(2-propenoic acid)-o-benzoquinone (rxn24823; gapfilling)
1,2-(9Z,12Z-octadecadienoyl)-3-O-beta-D-galactosyl-sn-glycerol <=> 2 H+ + 1-18:3-2-18:2-monogalactosyldiacylglycerol (rxn24865; gapfilling)
1,2-(9Z,12Z-octadecadienoyl)-3-O-beta-D-galactosyl-sn-glycerol <=> 2 H+ + 1-(9Z,12Z-octadecadienoyl)-2-(9Z,12Z,15Z-octadecatrienoyl)-3-O-beta-D-galactosyl-sn-glycerol (rxn24867; gapfilling)
NADPH + O2 + H+ + Demethylsuberosin => H2O + NADP + Marmesin (rxn24877; gapfilling)
Tetrachloromethane + Cu:PDTC <=> Cu:pyrimidine-2,6-bis(thiocarboxylate) radical + trichloromethyl radical (rxn24891; gapfilling)
Tetrachloromethane + Donor-H2 <=> H+ + Cl- + Acceptor + trichloromethyl radical (rxn24897; gapfilling)
H2O + Tetrachloromethane + Cu:PDTC <=> 2 H+ + Cl- + trichloromethanethiol + Cu:pyrimidine-2-thiocarboxylate, 6-carboxylate (rxn24900; gapfilling)
S-Adenosyl-L-methionine + 5-Hydroxyfurocoumarins <=> S-Adenosyl-homocysteine + 5-Methoxyfurocoumarins (rxn24930; gapfilling)
NADPH + H+ + p-Hydroxybenzalacetone <=> NADP + 4-hydroxyphenylbutan-2-one (rxn24942; gapfilling)
9(S)-HPOD <=> H2O + 9,10-EOD (rxn24961; gapfilling)
H2O + 9,10-EOD => 10-oxo-9-hydroxy-12Z-octadecenoic acid (rxn24962; gapfilling)
9(S)-HPOD => 9-Oxononanoic acid + (3Z)-nonenal (rxn24963; gapfilling)
NAD + (S)-Propane-1,2-diol <=> NADH + H+ + Acetol (rxn25047; gapfilling)
O2 + D-Tryptophan => N-Formylkynurenine (rxn25058; gapfilling)
NAD + (-)-lactol <=> NADH + H+ + Matairesinol (rxn25066; gapfilling)
NADPH + O2 + H+ + (+)-piperitol => 2 H2O + NADP + (+)-sesamin (rxn25078; gapfilling)
NADPH + O2 + H+ + Cyclohexane => H2O + NADP + Hexalin (rxn25079; gapfilling)
O2 + 2 H+ + (+)-piperitol => H2O + (+)-sesamolinol (rxn25083; gapfilling)
MONOMER-12960 <=> MONOMER-12965 + MONOMER-12966 + MONOMER-12967 + MONOMER-12968 (rxn25086; gapfilling)
O2 + H+ + Tryptamine + NADH-P-OR-NOP <=> H2O + Serotonin + NAD-P-OR-NOP (rxn25087; gapfilling)
Aromatic-amino-acid-esters <=> 2 Aromatic-Amino-Acids (rxn25093; gapfilling)
2 1-O,6-O-Digalloyl-beta-D-glucose <=> 1-O,2-O,6-O-Trigalloyl-beta-D-glucose + 6-O-galloylglucose (rxn25103; gapfilling)
O2 + 2 H+ + Pentagalloyl-beta-D-glucose <=> 2 H2O + Eugeniin (rxn25104; gapfilling)
NADPH + O2 + H+ + Deoxypodophyllotoxin => H2O + NADP + beta-peltatin (rxn25113; gapfilling)
NADPH + O2 + H+ + Deoxypodophyllotoxin => H2O + NADP + Podophyllotoxin (rxn25115; gapfilling)
H2O + 4-Nitrocatechol <=> Nitrite + Hydroxyquinol (rxn25119; gapfilling)
H2O + Methylparathion <=> H+ + PNP + O,O-dimethyl phosphorothionate (rxn25120; gapfilling)
H2O + Diethylphosphoric acid => H+ + Ethanol + ethylphosphate (rxn25122; gapfilling)
3 H+ + 6,8-dihydroxypurine => H2O + HYXN (rxn25124; gapfilling)
H2O + 6,8-dihydroxypurine => H+ + Urate (rxn25125; gapfilling)
2 H+ + 6,8-dihydroxypurine => H2O + 8-hydroxypurine (rxn25127; gapfilling)
2 H+ + 5-formyl-3-hydroxy-2-methylpyidine-4-carboxylate => 4-Pyridoxate (rxn25130; gapfilling)
S-Adenosyl-L-methionine + Cobalt-precorrin 7 <=> CO2 + S-Adenosyl-homocysteine + H+ + cobalt-precorrin-8x (rxn25131; gapfilling)
NADP + L-Lyxitol <=> NADPH + H+ + L-ARABINOSE (rxn25135; gapfilling)
NADP + Xylitol <=> NADPH + H+ + D-Xylose (rxn25136; gapfilling)
H2O + NADPH + Mg-Protoporphyrin IX 13-monomethyl ester => NADP + 3 H+ + 13(1)-Hydroxy-Mg-protoporphyrin IX 13-monomethyl ester (rxn25160; gapfilling)
Phosphate + AMP <=> Adenine + Ribose 1,5-bisphosphate (rxn25163; gapfilling)
H2O + O-Carbamoyl-deacetylcephalosporin C <=> 2 H+ + 7a-Hydroxy-o-carbamoyl-deacetylcephalosporin C (rxn25167; gapfilling)
NADH + O2 + H+ + 3-Nitrotoluene <=> NAD + Nitrite + 4-Methylcatechol (rxn25168; gapfilling)
2 NADPH + 2 H+ + Nitrobenzol <=> H2O + 2 NADP + N-Hydroxyarylamine (rxn25169; gapfilling)
O2 + 2 H+ + 2-Nitrotoluene <=> Nitrite + 3-Methylcatechol (rxn25170; gapfilling)
H2O + cis,cis-2,4-Dihydroxy-5-methyl-6-oxo-2,4-hexadienoate => Pyruvate + H+ + 3-Oxo-2-methylpropanoate (rxn25171; gapfilling)
NADH + O2 + H+ + 2,6-DNT <=> NAD + Nitrite + 3-methyl-4-nitrocatechol (rxn25172; gapfilling)
4 H+ + 4-Nitrotoluene <=> H2O + 4-hydroxylaminotoluene (rxn25175; gapfilling)
NADPH + H+ + 4-Chloronitrobenzene <=> H2O + NADP + 1-chloro-4-nitrosobenzene (rxn25180; gapfilling)
H2O + o-Aminomuconate <=> NH3 + 2-Hydroxymuconate (rxn25186; gapfilling)
H2O + o-Aminomuconate => NH3 + (3Z)-2-oxohex-3-enedioate (rxn25192; gapfilling)
H+ + o-Hydroxylaminobenzoate + NADH-P-OR-NOP <=> H2O + Anthranilate + NAD-P-OR-NOP (rxn25193; gapfilling)
Baccatin III + (3R)-3-amino-3-phenylpropanoyl-CoA => CoA + N-debenzoyl-(3'-RS)-2'-deoxytaxol (rxn25197; gapfilling)
Clavaminate => (3R,5R)-clavaldehyde (rxn25217; gapfilling)
4 prop-2-enethial <=> 2-vinyl-[4H]-1,3-dithin + 3-vinyl-[4H]-1,2-dithin (rxn25222; gapfilling)
H2O + O2 + S-Allyl-L-cysteine <=> H2O2 + Alliin (rxn25223; gapfilling)
H2O + O2 + Cysteine, S-methyl- <=> H2O2 + 3-methylsulfinyl-L-alanine (rxn25224; gapfilling)
H2O + O2 + S-Allyl-L-cysteine <=> H2O2 + PRENSCO (rxn25226; gapfilling)
L-Cysteine + 1-Cyclopropene <=> S-Allyl-L-cysteine (rxn25231; gapfilling)
O2 + 2 H+ + Simazine => H2O + Acetaldehyde + Deisopropylatrazine (rxn25241; gapfilling)
H2O + H+ + Hydroxyatrazine <=> 2,4-Dihydroxy-6-(N'-ethyl)amino-1,3,5-triazine + 2-Propanamine (rxn25244; gapfilling)
Ethylmalonyl-CoA <=> (2S)-Methylsuccinyl-CoA (rxn25268; gapfilling)
5-aminooctanal <=> H2O + H+ + gamma-Coniceine (rxn25280; gapfilling)
S-Adenosyl-homocysteine + H+ + 1,3-dimethoxy-5-methylbenzene => S-Adenosyl-L-methionine + 3-methoxy 5 hydroxytoluene (rxn25309; gapfilling)
S-Adenosyl-L-methionine + Calycosin <=> S-Adenosyl-homocysteine + H+ + 7-hydroxy-4'5'-dimethoxyisoflavone (rxn25331; gapfilling)
S-Adenosyl-L-methionine + Calycosin => S-Adenosyl-homocysteine + 2',7-dihydroxy-4',5'-dimethoxyisoflavone (rxn25333; gapfilling)
rot-2'-enonate => 9-Demethylmunduserone (rxn25335; gapfilling)
rot-2'-enonate => 4'-hydroxy-rot-2'-enonate (rxn25336; gapfilling)
rot-2'-enonate => 5'-hydroxy-rot-2'-enonate (rxn25337; gapfilling)
2 H2O + L-lactide => 2 H+ + 2 L-Lactate (rxn25346; gapfilling)
O2 + 1,3,8-Trihydroxy-6-methylanthrone => H2O + Emodin (rxn25348; gapfilling)
O2 + 2 1,3,8-Trihydroxy-6-methylanthrone => 2 H2O + emodin dianthrone (rxn25349; gapfilling)
1-4-Dihydroxy-2-naphthoate <=> CO2 + H+ + 1,4-Naphthoquinone (rxn25368; gapfilling)
Lawsone => 1-4-Dihydroxy-2-naphthoate (rxn25374; gapfilling)
methylphoracetophenone => Malonyl-CoA (rxn25377; gapfilling)
2 methylphoracetophenone => 4 H+ + 2-acetyl-4-(3-acetyl-2,4,6-trihydroxy-5-methylphenyl)-3,5-dihydroxy-4-methylcyclohexa-2,5-dien-1-one (rxn25378; gapfilling)
validone => 2 H+ + valienone (rxn25388; gapfilling)
ATP + validone => ADP + H+ + validone-7-phosphate (rxn25390; gapfilling)
2 H2O + TCE => 5 H+ + Trichloroacetate (rxn25395; gapfilling)
NADPH + O2 + TCE <=> NADP + H+ + Cl- + Dichloroacetate (rxn25396; gapfilling)
H2O + TCE <=> Trichloroethanol (rxn25398; gapfilling)
7-hydroxyisoflavones + beta-D-apiofuranosyl-(1->6)-D-glucose => H2O + 7-beta-D-apiofuranosyl-(1->6)-beta-D-glucopyranosyloxy) isoflavonoid (rxn25401; gapfilling)
H+ + CDP-4-dehydro-3,6-dideoxy-D-glucose + NADH-P-OR-NOP <=> CDPparatose + NAD-P-OR-NOP (rxn25403; gapfilling)
H+ + CDP-4-dehydro-3,6-dideoxy-D-glucose epimer + NADH-P-OR-NOP <=> CDP-ascarylose + NAD-P-OR-NOP (rxn25405; gapfilling)
H2O + dalcochinin glucoside => 12-dihydroamorphigenin + D-Glucose (rxn25406; gapfilling)
H2O + dalpatein 7-O-beta-D-apiofuranosyl-(1->6)-beta-D-glucopyranoside => H+ + beta-D-apiofuranosyl-(1->6)-D-glucose + 6,2'-dimethoxy-4',5'-methylenedioxyisoflavone (rxn25407; gapfilling)
alpha-(Methylenecyclopropyl)glycine => 2-(2-methylidenecyclopropyl)-2-oxoacetate (rxn25432; gapfilling)
NADPH + (S)-Autumnaline <=> NADP + 3 H+ + (S)-isoandrocymbine (rxn25449; gapfilling)
NADPH + O2 + H+ + 2-nonaprenylphenol => H2O + NADP + 2-nonaprenyl-6-hydroxyphenol (rxn25466; gapfilling)
3beta-Hydroxy-9beta-pimara-7,15-diene-19,6beta-olide + NAD-P-OR-NOP <=> H+ + Momilactone A + NADH-P-OR-NOP (rxn25484; gapfilling)
(3Z)-Phycoerythrobilin + 2 Oxidized-ferredoxins => 4 H+ + Biliverdin + 2 Reduced-ferredoxins (rxn25485; gapfilling)
ATP + N-acetyl-D-hexosamines => ADP + H+ + N-acetyl-a-D-hexosamine-1-phosphates (rxn25488; gapfilling)
H+ + epoxypseudoisoeugenol-2-methylbutyrate => 2-Methylbutyrate + pseudoisoeugenol (rxn25505; gapfilling)
Cathinone + Donor-H2 <=> Cathine + Acceptor (rxn25506; gapfilling)
coenzyme-Q7 + Donor-H2 <=> Acceptor + ubiquinol(7) (rxn25511; gapfilling)
PPi + glycyl-AMP => ATP + Glycine + H+ (rxn25528; gapfilling)
S-Adenosyl-L-methionine + 31-O-demethylFK-506 <=> S-Adenosyl-homocysteine + H+ + FK506 (rxn25531; gapfilling)
NADPH + O2 + H+ + Dihydrocarvones => H2O + NADP + 4-isopropenyl-7-methyloxepan-2-one (rxn25537; gapfilling)
H2O + (4S,7R)-4-Isopropenyl-7-methyl-2-oxo-oxepanone => H+ + (3S,6R)-6-hydroxy-3-isopropenyl-heptanoate (rxn25540; gapfilling)
NADPH + O2 + H+ + Iso-dihydrocarvones => H2O + NADP + 6-isopropenyl-3-methyloxepan-2-one (rxn25541; gapfilling)
(3R,6R)-3-isopropenyl-4-hydroxy-hexano-6-lactone => H+ + (3R)-3-Isopropenyl-6-oxoheptanoate (rxn25558; gapfilling)
H2O + (3S,6S)-6-Isopropenyl-3-methyl-2-oxo-oxepanone => H+ + CPD-10072 (rxn25564; gapfilling)
H2O + (3S,6R)-6-Isopropenyl-3-methyl-2-oxo-oxepanone => H+ + CPD-10071 (rxn25565; gapfilling)
3'-amino-3'-deoxy ATP => 3'-Keto-3'-deoxy-ATP (rxn25574; gapfilling)
H2O + 3'-amino-3'-deoxy ATP => PPi + H+ + 3'-Amino-3'-deoxy-AMP (rxn25575; gapfilling)
CDP-N-methyl-L-glucosamine => CDP-glucose (rxn25592; gapfilling)
O-1,4-alpha-L-Dihydrostreptosyl-streptidine 6-phosphate + CDP-N-methyl-L-glucosamine <=> H+ + CDP + Dihydrostreptomycin 6-phosphate (rxn25594; gapfilling)
Germacradienol <=> Acetone + (1S,4aS,8aS)-1,4a-dimethyl-1,2,3,4,4a,5,6,8a-octahydronaphthalene (rxn25599; gapfilling)
norsolorinate anthrone => Acetyl-CoA (rxn25601; gapfilling)
2 H+ + hexanoyl-1,3,6,8-tetrahydroxy-anthraquinone + NADH-P-OR-NOP <=> (1'S)-averantin + NAD-P-OR-NOP (rxn25602; gapfilling)
NADPH + O2 + (1'S,5'S)-averufin <=> H2O + NADP + hydroxyversicolorone (rxn25612; gapfilling)
NADP + 3-Hydroxy-octanoyl-ACPs <=> NADPH + H+ + 3-oxooctanoyl-acp (rxn25641; gapfilling)
NADP + R-3-Hydroxypalmitoyl-ACPs <=> NADPH + H+ + 3-oxohexadecanoyl-acp (rxn25649; gapfilling)
H2O + Petroselinoyl-ACPs <=> 2 H+ + Petroselinic acid + ACP (rxn25656; gapfilling)
NADP + Petroselinoyl-ACPs <=> NADPH + H+ + Petrosel-2-enoyl-ACPs (rxn25659; gapfilling)
NADP + R-3-hydroxy-cis-vaccenoyl-ACPs <=> NADPH + H+ + 3-oxo-cis-vaccenoyl-ACPs (rxn25661; gapfilling)
R-3-hydroxy-cis-vaccenoyl-ACPs => H2O + a cis-vaccen-2-enoyl-[acp] (rxn25662; gapfilling)
methoxyfuraneol (enol form) => methoxyfuraneol (keto form) (rxn25675; gapfilling)
2 H+ + 2,5-dimethyl-4-hydroxy-3(2H)-furanone 6'O-malonyl-beta-D-glucopyranoside => beta-D-Glucose + 4-hydroxy-2,5-dimethyl-3(2H)-furanone (rxn25676; gapfilling)
H2O + O2 + Diamines <=> NH3 + H2O2 + Monoamines (rxn25693; gapfilling)
dihydrosorgoleone <=> 2 H+ + 2-hydroxy-5-methoxy-3-[(Z,Z)-8',11',14'-pentadecatriene]-p-benzoquinone (rxn25708; gapfilling)
O2 + Thalianol + NADH-P-OR-NOP <=> H2O + NAD-P-OR-NOP + Thalian-diols (rxn25714; gapfilling)
NADP + R-3-hydroxystearoyl-ACPs <=> NADPH + H+ + 3-Oxostearoyl-[acp] (rxn25718; gapfilling)
R-3-hydroxystearoyl-ACPs <=> H2O + (2E)-Octadecenoyl-[acp] (rxn25719; gapfilling)
H+ + N,N-dihydroxy-L-isoleucine => H2O + CO2 + (E)-2-methylbutanal oxime (rxn25727; gapfilling)
2 H+ + Malonyl-CoA + Hexanoyl-ACP => CoA + CO2 + 3-oxooctanoyl-acp (rxn25738; gapfilling)
Malonyl-CoA + Malonate-Decarboxylases-Thiol-Form <=> CoA + Malonate-Decarboxylases-Malonyl-Form (rxn25791; gapfilling)
NADH + O2 + H+ + EDS => H2O + NAD + Sulfite + Sulfoacetaldehyde (rxn25794; gapfilling)
2 H+ + Trinitrotoluene <=> H2O + 2-NO-4,6-dinitrotoluene (rxn25800; gapfilling)
2 H+ + Trinitrotoluene <=> H2O + 4-NO-2,6-dinitrotoluene (rxn25805; gapfilling)
H2O + DMSP-CoA => CoA + H+ + DMSP (rxn25822; gapfilling)
2 H2O + DMSP-CoA => CoA + 2 H+ + Methyl sulfide + Hydracrylic acid (rxn25823; gapfilling)
D-5-Monosubstituted-Hydantoins <=> L-5-Monosubstituted-Hydantoins (rxn25836; gapfilling)
ThiF-Proteins + ThiS-ThiI-disulfides <=> Sulfur-Carrier-Proteins-ThiI + ThiS-ThiF-disulfides (rxn25840; gapfilling)
H+ + 7alpha,12alpha-Dihydroxy-5beta-cholestan-3-one + NADH-P-OR-NOP <=> 3alpha,7alpha,12alpha-Trihydroxycoprostane + NAD-P-OR-NOP (rxn25841; gapfilling)
S-Adenosyl-L-methionine + 3',4',5,6-Tetrahydroxy-3,7-dimethoxyflavone <=> S-Adenosyl-homocysteine + H+ + Chrysosplenol C (rxn25854; gapfilling)
NADH + H+ + 4-Vinylphenol => NAD + p-Ethylphenol (rxn25876; gapfilling)
H+ + GDP-D-mannuronate <=> GDP-guluronate (rxn25877; gapfilling)
H+ + 7alpha-Hydroxy-5beta-cholestan-3-one + NADH-P-OR-NOP <=> 5beta-Cholestane-3alpha,7alpha-diol + NAD-P-OR-NOP (rxn25879; gapfilling)
(25S)-3alpha,7alpha-Dihydroxy-5beta-cholestanoyl-CoA + Acceptor <=> (24E)-3alpha,7alpha-dihydroxy-5beta-cholest-24-enoyl-CoA + Donor-H2 (rxn25883; gapfilling)
NADH + O2 + H+ + 1,3-Dichlorobenzene => NAD + 1,3-dichlorobenzene dihydrodiol (rxn25893; gapfilling)
NAD + 1,3-dichlorobenzene dihydrodiol => NADH + H+ + 3,5-Dichlorocatechol (rxn25894; gapfilling)
H+ + 2-Chloro-cis,cis-muconate <=> (+)-2-chloromuconolactone (rxn25895; gapfilling)
H+ + 2-Chloro-cis,cis-muconate => (+)-5-chloromuconolactone (rxn25898; gapfilling)
2-Chloro-5-oxo-2,5-dihydrofuran-2-acetate <=> CO2 + Cl- + Protoanemonin (rxn25899; gapfilling)
NADH + O2 + H+ + 1,2,4,5-tetrachlorobenzene => NAD + 1,2,4,5-tetrachlorobenzene dihydrodiol (rxn25904; gapfilling)
NADH + O2 + H+ + o-Dichlorobenzene => NAD + 1,2-dichlorobenzene dihydrodiol (rxn25906; gapfilling)
NADH + O2 + H+ + 1,2,3-Trichlorobenzene => NAD + 1,2,3-trichlorobenzene dihydrodiol (rxn25908; gapfilling)
NADH + 2,5-Dichloro-4-oxohex-2-enedioate <=> NAD + Cl- + 5-chloromaleylacetate (rxn25914; gapfilling)
O2 + 3-chloro-5-methylcatechol => 2 H+ + 2-chloro-4-methyl-cis,cis-muconate (rxn25916; gapfilling)
NADH + O2 + H+ + 1-chloro-3-methylbenzene => NAD + 5-chloro-3-methyl benzene dihydrodiol (rxn25925; gapfilling)
NADH + O2 + H+ + 1-chloro-3-methylbenzene => H2O + NAD + 3-chlorobenzyl alcohol (rxn25927; gapfilling)
NADH + O2 + 2 H+ + 4-chlorosalicylate => H2O + NAD + CO2 + 4-Chlorocatechol (rxn25932; gapfilling)
H2O + 2-Chloro-5-oxo-2,5-dihydrofuran-2-acetate <=> 2 H+ + Cl- + Maleylacetate (rxn25933; gapfilling)
NADH + O2 + 2 H+ + 5-chlorosalicylate => H2O + NAD + CO2 + 4-Chlorocatechol (rxn25934; gapfilling)
H2O + Protein-Phosphoserines <=> Phosphate + Protein-L-serines (rxn25937; gapfilling)
H2O + Protein-Phosphothreonines <=> Phosphate + Proteins-L-Threonines (rxn25938; gapfilling)
O2 + Alditols <=> H2O2 + Aldoses (rxn25940; gapfilling)
H2O + Thioglucosides <=> Sugar + Thiols (rxn25945; gapfilling)
3-Isopropenyl-4H-hexano-lactones => H+ + 3-Isopropenyl-6-oxoheptanoates (rxn25949; gapfilling)
NADH + O2 + H+ + Propene => H2O + NAD + 12-EPOXYPROPANE (rxn25950; gapfilling)
H2O + 7-isopropyl-4-methyloxepan-2-ones => H+ + 6-Hydroxy-37-dimethyloctanoate (rxn25959; gapfilling)
H2O => beta-D-Fructose (rxn25960; gapfilling)
Lactoyl-CoAs <=> H2O + Acrylyl-CoA (rxn25961; gapfilling)
H2O + N-Acetylneuraminate 9-phosphate <=> Phosphate + Neu5Ac (rxn25963; gapfilling)
H2O + H+ + tRNA-Arg-adenosine34 <=> NH3 + tRNA-Arg-inosine34 (rxn25976; gapfilling)
NAD + Pyruvate-dehydrogenase-dihydrolipoate <=> NADH + H+ + Pyruvate-dehydrogenase-lipoate (rxn25977; gapfilling)
S-Adenosyl-L-methionine + Protein-L-glutamine <=> S-Adenosyl-homocysteine + H+ + Protein-N5-methyl-L-glutamine (rxn25984; gapfilling)
H2O + Bis-4-nitrophenyl phosphate => H+ + PNP + 4-Nitrophenyl phosphate (rxn25985; gapfilling)
All-tRNAs <=> tRNA-Dihydrouridines (rxn25986; gapfilling)
7-Aminomethyl-7-carbaguanine + Guanine34-in-tRNA-with-GUN-anticodon <=> Guanine + tRNA-with-7-aminomethyl-7-deazaguanine (rxn25987; gapfilling)
H2O + DNA containing a base with lesion <=> base with lesion + DNA-containing-abasic-Sites (rxn25993; gapfilling)
NADPH + H+ + ethyl-2-methylacetoacetate <=> NADP + ethyl-(2R)-methyl-(3S)-hydroxybutanoate (rxn25994; gapfilling)
ATP + 2 H+ + TusE-S-sulfanylcysteine + tRNA-uridine34 <=> PPi + AMP + TusE-L-cysteine + tRNA-2-thiouridine34 (rxn26002; gapfilling)
2 H2O + CoA + 2-[(1R,6S)-1,6-dihydroxycyclohexa-2,4-dien-1-yl]acetyl-coA => Acetyl-CoA + 3 H+ + (3S)-3-Hydroxyadipyl-CoA (rxn26003; gapfilling)
AP site on DNA created by glycosylase in repair process <=> AP site removed from DNA (rxn26014; gapfilling)
DNA-with-Uracils <=> Uracil + AP-Site-Created (rxn26015; gapfilling)
Damaged-DNA-Pyrimidine <=> DNA-containing-a-Apyrimidinic-Sites (rxn26016; gapfilling)
Damaged-DNA <=> AP-Site-Created (rxn26017; gapfilling)
DNA-with-Holiday-Junctions <=> DNA-Segment-Placeholder (rxn26018; gapfilling)
Double-Stranded-DNAs <=> 5-phosphooligonucleotides (rxn26019; gapfilling)
Unstable-RecA-Filament-DNA-Complex <=> Stabilized-RecA-Filament-DNA-Complex (rxn26020; gapfilling)
DNA with lesion <=> DNA without lesion (rxn26022; gapfilling)
DNA with lesion <=> DNA with lesion resolved through Rec-mediated pathway (rxn26023; gapfilling)
a mismatched DNA base pair <=> a properly matched DNA base pair (rxn26024; gapfilling)
DNA-With-G-A-Mismatch <=> DNA-With-Mismatched-Adenine (rxn26025; gapfilling)
H2O + 5-phenylhydantoin <=> H+ + corresponding carbamoyl amino acid (rxn26028; gapfilling)
H2O + 3-Sulfinoalanine <=> L-Alanine + Sulfite (rxn26029; gapfilling)
DNA-With-Recognition-Site <=> Cleaved-DNA (rxn26031; gapfilling)
DNA-With-Recognition-Site <=> DNA-Cleaved-Recognition-Site (rxn26032; gapfilling)
NADH + Ox-Hybrid-Cluster-Proteins <=> NAD + Red-Hybrid-Cluster-Proteins (rxn26036; gapfilling)
H2O + CPD-12991 <=> Aspartate + Amino-Acids-20 (rxn26043; gapfilling)
Formate + H+ + Acceptor <=> CO2 + Donor-H2 (rxn26046; gapfilling)
H2O + a-precursor-of-large-subunit-of-hydrogen <=> C-terminal-32-aminoacid-Peptides + Precursor-of-hydrogenase-3 (rxn26047; gapfilling)
O2 + Chromium (VI) + 2 NADH-P-OR-NOP <=> H2O2 + Chromium (III) + 2 NAD-P-OR-NOP (rxn26048; gapfilling)
H2O + GMP-N-epsilon-(N-alpha-acetyl lysine methyl ester) 5'-phosphoramidate => GMP + N-alpha-acetyl lysine methyl ester (rxn26070; gapfilling)
ATP + Supercoiled-Duplex-DNAs <=> ADP + Phosphate + Single-Stranded-DNAs (rxn26076; gapfilling)
H2O + NADH => AMP + 2 H+ + NMNH (rxn26081; gapfilling)
Double-Stranded-DNAs <=> 5-Phosphomononucleotides + Single-Stranded-DNAs (rxn26089; gapfilling)
N-ethylsuccinimide => 2 H+ + N-Ethylmaleimide (rxn26099; gapfilling)
IS30-Insertion-Sequences <=> IS30-with-Integrated-Transposon (rxn26122; gapfilling)
S-Adenosyl-L-methionine + tRNA-containing-5-CarbMeAminome-2-ThioU <=> S-Adenosyl-homocysteine + tRNA-Containing-5MeAminoMe-2-ThioU (rxn26124; gapfilling)
H2O + DNA-with-Alkylated-Adenines <=> 3-Methyladenine + DNA-containing-a-Purinic-Sites (rxn26131; gapfilling)
CPD0-1174 <=> CPD0-1175 + CPD0-1176 (rxn26132; gapfilling)
2 H2O + NH3 + 6 Cytochromes-C552-Ox <=> 7 H+ + Nitrite + 6 Cytochromes-C552-Red (rxn26137; gapfilling)
2 ATP + H+ => PPi + AppppA (rxn26140; gapfilling)
ATP + ADP + H+ => PPi + ApppA (rxn26142; gapfilling)
H2O + GlcNAc-1,6-anhMurNAc-L-Ala-gamma-D-Glu-DAP-D-Ala <=> N-acetyl-beta-D-glucosamine(anhydrous)-N-acetylmuramate + L-Ala-gamma-D-Glu-DAP-D-Ala (rxn26147; gapfilling)
H2O + chitobiose-6-phosphate => N-Acetyl-D-glucosamine 6-phosphate + N-Acetyl-beta-D-glucosamine (rxn26152; gapfilling)
L-idarate <=> Glucarate (rxn26300; gapfilling)
S-Adenosyl-L-methionine + rRNA-Holder <=> S-Adenosyl-homocysteine + N2-Methyladenine-containing-rRNAs (rxn26309; gapfilling)
O2 + (S)-2-Hydroxyglutarate => 2-Oxoglutarate + H2O2 (rxn26313; gapfilling)
2 NADH + 2 H+ + Methyl red => 2 NAD + Anthranilate + p-Amino-N,N-dimethylaniline (rxn26314; gapfilling)
NADP + methyl-1,4-benzoquinol => NADPH + 3 H+ + methyl-1,4-benzoquinone (rxn26316; gapfilling)
2-trans,5-cis-tetradecadienoyl-CoA <=> 3,5-tetradecadienoyl-CoA (rxn26330; gapfilling)
H2O + 2-trans,5-cis-tetradecadienoyl-CoA <=> 3-hydroxy-5-cis-tetradecenoyl-CoA (rxn26331; gapfilling)
S-Adenosyl-L-methionine + Nonmethylated-Ribosomal-Protein-L11s <=> S-Adenosyl-homocysteine + Methylated-Ribosomal-Protein-L11s (rxn26344; gapfilling)
Pre-crRNAs <=> crRNAs (rxn26346; gapfilling)
S-Adenosyl-L-methionine + rRNA-Holder <=> S-Adenosyl-homocysteine + N6N6-Dimethyladenine-Containing-rRNAs (rxn26347; gapfilling)
H2O + NAD + 3-Hydroxypropanal <=> NADH + 2 H+ + Hydracrylic acid (rxn26348; gapfilling)
ATP + 4-5-dihydroxy-2-3-pentanedione => ADP + H+ + 4-hydroxy-2,3-pentanedione-5-phosphate (rxn26350; gapfilling)
ADP + Phosphate + Malonyl-CoA => ATP + 2 H+ + H2CO3 + Pimeloyl-CoA (rxn26353; gapfilling)
H2O + mRNAs <=> PPi + mRNAs-with-5-monophosphate (rxn26354; gapfilling)
2 GSH + 2-hydroxyethyldisulfide <=> Oxidized glutathione + 2 Thioglycol (rxn26362; gapfilling)
NADP + H4-MPt <=> NADPH + H+ + 7,8-dihydromonapterin (rxn26379; gapfilling)
H2O + Guanosine 5'-triphosphate,3'-diphosphate => PPi + GTP + H+ (rxn26396; gapfilling)
(nothing) <=> CPD0-2351 (rxn26399; gapfilling)
(nothing) <=> CPD0-2352 (rxn26408; gapfilling)
NADPH + H+ + 3-Hydroxypropanal <=> NADP + 1,3-Propanediol (rxn26410; gapfilling)
2 H2O + NADP + 2-Oxepin-2(3H)-ylideneacetyl-CoA => NADPH + 2 H+ + 3-Oxo-5,6-dehydrosuberyl-CoA (rxn26414; gapfilling)
S-Adenosyl-L-methionine + 16S-rRNA-guanine-966 <=> S-Adenosyl-homocysteine + H+ + 16S-rRNA-N2-methylguanine966 (rxn26415; gapfilling)
RNASE-E-MRNA-PROCESSING-SUBSTRATE <=> RNASE-E-PROCESSING-PRODUCT-MRNA + ssRNAs (rxn26416; gapfilling)
9S-RRNA <=> 5S-rRNAs + 2 ssRNAs (rxn26418; gapfilling)
RNASE-G-DEGRADATION-SUBSTRATE-MRNA <=> 2 ssRNAs (rxn26420; gapfilling)
RNASE-II-POLY-A-SUBSTRATE-MRNA <=> AMP + RNASE-II-SUBSTRATE-WITH-NO-POLY-A-TAIL (rxn26421; gapfilling)
MUTATED-TRNA <=> Nucleoside-Monophosphates (rxn26422; gapfilling)
23S-rRNAs <=> 2 ssRNAs (rxn26423; gapfilling)
rRNA-Holder <=> 2 ssRNAs (rxn26425; gapfilling)
YHAV-DEGRADATION-SUBSTRATE-MRNA <=> 2 ssRNAs (rxn26427; gapfilling)
YHAV-DEGRADATION-SUBSTRATE-RRNA <=> 2 ssRNAs (rxn26428; gapfilling)
GSH + bromoacetate <=> H+ + HBr + 2-S-Glutathionyl acetate (rxn26429; gapfilling)
H2O + 3-Phosphonooxypyruvate <=> Phosphate + Hydroxypyruvate (rxn26434; gapfilling)
4-Hydroxy-L-threonine <=> Glycine + Glycolaldehyde (rxn26435; gapfilling)
ATP + 4-Hydroxy-L-threonine => ADP + H+ + 4-(Phosphonooxy)-L-threonine (rxn26436; gapfilling)
S-Adenosyl-L-methionine + 2 H+ + 6-Carboxy-5,6,7,8-tetrahydropterin => NH3 + L-Methionine + 5'-Deoxyadenosine + 7-Carboxy-7-carbaguanine (rxn26438; gapfilling)